Pathway: L-histidine degradation into L-glutamate
Organism: Kosmotoga olearia (strain ATCC BAA-1733 / DSM 21960 / TBF 19.5.1)

Class: Amino-acid degradation

Sub-pathway: N-formimidoyl-L-glutamate from L-histidine
Step 3 of 3: Imidazolonepropionase, gene hutI (Kole_1719), UniProt C5CFQ7, EC 3.5.2.7
  4-imidazolone-5-propanoate + H2O = N-formimidoyl-L-glutamate [RHEA:23660]
  Cofactors: Zn(2+), Fe(3+)
  Location: Cytoplasm
  Function: Catalyzes the hydrolytic cleavage of the carbon-nitrogen bond in imidazolone-5-propanoate to yield N-formimidoyl-L-glutamate. It is the third step in the universal histidine degradation pathway.
  Evidence for the pathway: by sequence model
